Other reactions (part 6 of 36)

ModelSEED model template for human. Each reaction is followed by the functional roles that bring it into a model.

S-Adenosyl-L-methionine + 23S-rRNA-guanine-745 <=> S-Adenosyl-homocysteine + H+ + 23S-rRNA-N1-methylguanine745 (rxn21963; gapfilling)
S-Adenosyl-L-methionine + 23S-rRNA-guanine-2445 <=> S-Adenosyl-homocysteine + H+ + 23S-RRNA-N2-METHYLGUANINE2445 (rxn21964; gapfilling)
S-Adenosyl-L-methionine + 16S-rRNA-guanine-1207 <=> S-Adenosyl-homocysteine + H+ + 16S-rRNA-N2-methylguanine1207 (rxn21965; gapfilling)
S-Adenosyl-L-methionine + 16S-rRNA-guanine-527 <=> S-Adenosyl-homocysteine + 16S-rRNA-N7-methylguanine527 (rxn21966; gapfilling)
S-Adenosyl-L-methionine + 21S-rRNA-uridine-2791 <=> S-Adenosyl-homocysteine + H+ + 21S-rRNA-2-O-methyluridine2791 (rxn21967; gapfilling)
S-Adenosyl-L-methionine + 27S-pre-rRNA-guanosine-2992 <=> S-Adenosyl-homocysteine + 27S-pre-rRNA-2-O-methylguanosine2922 (rxn21968; gapfilling)
2 S-Adenosyl-L-methionine + 23S-rRNA-adenine-2503 <=> S-Adenosyl-homocysteine + L-Methionine + 5'-Deoxyadenosine + 23S-rRNA-2-methyladenine2503 (rxn21969; gapfilling)
S-Adenosyl-L-methionine + 23S-rRNA-guanine-2551 <=> S-Adenosyl-homocysteine + H+ + 23S-rRNA-2-O-methylguanosine2251 (rxn21971; gapfilling)
S-Adenosyl-L-methionine + 23S-rRNA-cytidine-2498 <=> S-Adenosyl-homocysteine + H+ + 23S-rRNA-2-O-methylcytidine2498 (rxn21972; gapfilling)
S-Adenosyl-L-methionine + 16S-rRNA-cytosine967 <=> S-Adenosyl-homocysteine + H+ + 16S-rRNA-5-O-methylcytosine967 (rxn21973; gapfilling)
S-Adenosyl-L-methionine + 23S-rRNA-pseudouridine1915 <=> S-Adenosyl-homocysteine + H+ + 23S-rRNA-N3-methylpseudouridine1915 (rxn21974; gapfilling)
S-Adenosyl-L-methionine + 16S-rRNA-cytosine1407 <=> S-Adenosyl-homocysteine + H+ + 16S-rRNA-5-O-methylcytosine1407 (rxn21975; gapfilling)
S-Adenosyl-L-methionine + 16S-rRNA-guanine-1405 <=> S-Adenosyl-homocysteine + 16S-rRNA-7-methylguanine1405 (rxn21976; gapfilling)
S-Adenosyl-L-methionine + 16S-rRNA-adenine1408 <=> S-Adenosyl-homocysteine + 16S-rRNA-N1-methyladenine1408 (rxn21977; gapfilling)
S-Adenosyl-L-methionine + 23S-rRNA-adenine-1618 <=> S-Adenosyl-homocysteine + H+ + 23S-rRNA-N6-methyladenine1618 (rxn21978; gapfilling)
2 S-Adenosyl-L-methionine + 23S-rRNA-adenine-2085 <=> 2 S-Adenosyl-homocysteine + 2 H+ + 23S-rRNA-N6-dimethyladenine2085 (rxn21979; gapfilling)
S-Adenosyl-L-methionine + 16S-rRNA-uracil1498 <=> S-Adenosyl-homocysteine + H+ + 16S-rRNA-N3-methyluracil1498 (rxn21980; gapfilling)
S-Adenosyl-L-methionine + 23S-rRNA-guanine-748 <=> S-Adenosyl-homocysteine + H+ + 23S-rRNA-N1-methylguanine748 (rxn21981; gapfilling)
S-Adenosyl-L-methionine + 23S-rRNA-uracil-747 <=> S-Adenosyl-homocysteine + H+ + 23S-rRNA-5-methyluracil747 (rxn21982; gapfilling)
S-Adenosyl-L-methionine + 23S-rRNA-uracil-1939 <=> S-Adenosyl-homocysteine + H+ + 23S-rRNA-5-methyluracil1939 (rxn21983; gapfilling)
S-Adenosyl-L-methionine + 23S-rRNA-cytosine-1962 <=> S-Adenosyl-homocysteine + H+ + 23S-rRNA-5-methylcytosine1962 (rxn21984; gapfilling)
(nothing) => 4-Deoxy-beta-D-gluc-4-enuronosyl-(1,3)-N-acetyl-D-galactosamine 6-sulfate (rxn21993; gapfilling)
H2O + Dermatan-Sulfate <=> Dermatan-sulfate-disaccharides (rxn21994; gapfilling)
H2O + Chondroitin-sulfates <=> Chondroitin-sulfate-disaccharides (rxn21996; gapfilling)
H2O + N-ACETYL-D-GALACTOSALAMINYL-R <=> N-Acetyl-beta-D-galactosamine + Glycans (rxn21998; gapfilling)
4 S-Adenosyl-L-methionine + 16S-rRNA-adenine1518-adenine1519 <=> 4 S-Adenosyl-homocysteine + 4 H+ + 16S-rRNA-N6-dimethyladenine1518-1519 (rxn22006; gapfilling)
4 S-Adenosyl-L-methionine + 18S-rRNA-adenine1779-adenine1780 <=> 4 S-Adenosyl-homocysteine + 4 H+ + 18S-rRNA-N6-dimethyladenine1779-1780 (rxn22007; gapfilling)
S-Adenosyl-L-methionine + 23S-rRNA-guanine-1835 <=> S-Adenosyl-homocysteine + H+ + 23S-rRNA-N2-methylguanine1835 (rxn22008; gapfilling)
S-Adenosyl-L-methionine + 16S-rRNA-cytidine1402 <=> S-Adenosyl-homocysteine + H+ + 16S-rRNA-2-O-methylcytidine1402 (rxn22009; gapfilling)
S-Adenosyl-L-methionine + 16S-rRNA-cytidine1402 <=> S-Adenosyl-homocysteine + H+ + 16S-rRNA-N4-methylcytidine1402 (rxn22010; gapfilling)
6 H2O + O2 + 4 Manganese(3+) <=> 12 H+ + 4 Manganese(IV) oxide (rxn22016; gapfilling)
O2 + 4 Mn2+ + 4 H+ <=> 2 H2O + 4 Manganese(3+) (rxn22017; gapfilling)
O2 + Spirilloxanthin + Reduced-ferredoxins => H2O + 2-Ketospirilloxanthin + Oxidized-ferredoxins (rxn22020; gapfilling)
2 3-(8'Z,11' E,13' Z-pentadecatrienyl )catechol => 2 H+ + 14'-(3,4-dihydroxy-5'-alkenyl) phenyl-3-[9'E,11' E,13' Z-pentacatrienl]catechol (rxn22024; gapfilling)
O2 + 2 3-(8'Z,11' E,13' Z-pentadecatrienyl )catechol => H2O + 8'-(3,4-dihydroxy-5-alkenyl)phenyl-3-[9'E,11'E-pentadecatrienyl]catechol (rxn22032; gapfilling)
H2O + 2-amino-4-({1-[(carboxymethyl)carbamoyl]-2-{[cyano(1H-indol-3-yl)methyl]sulfanyl}ethyl}carbamoyl)butanoic acid <=> Glycine + 2-amino-4-[(1-carboxy-2-{[cyano(1H-indol-3-yl)methyl]sulfanyl}ethyl)carbamoyl]butanoic acid (rxn22034; gapfilling)
H2O + 2-amino-4-[(1-carboxy-2-{[cyano(1H-indol-3-yl)methyl]sulfanyl}ethyl)carbamoyl]butanoic acid <=> L-Glutamate + 2-amino-3-{[cyano(1H-indol-3-yl)methyl]sulfanyl}propanoic acid (rxn22035; gapfilling)
ATP + CoA + Sulfoacetate => PPi + AMP + Sulfoacetyl-CoA (rxn22042; gapfilling)
H2O + 2-Hydroxy-2,3-dihydrogenistein <=> 2 H+ + dibenzoylmethane (rxn22050; gapfilling)
IGFBP4 <=> 2 Peptides (rxn22053; gapfilling)
IGFBP5 <=> 2 Peptides (rxn22054; gapfilling)
RAD21-Cohesin-Subunits <=> 2 Peptides (rxn22055; gapfilling)
NAD-P-OR-NOP + n-Alkanals <=> H+ + Alk-2-enals + NADH-P-OR-NOP (rxn22056; gapfilling)
Beta-amyloid-precursor-proteins <=> Beta-cleaved-C-terminal-APP-Peptide + Beta-cleaved-soluble-APP (rxn22057; gapfilling)
Protein-S-farnesyl-L-cysteines <=> PROTEIN-C-TERMINAL-S-ETC-CYSTEINE + Peptides (rxn22058; gapfilling)
Collagenases <=> Peptides + Procollagenases (rxn22059; gapfilling)
Aggrecan <=> Aggrecan-Cleavage-products (rxn22060; gapfilling)
Octadecanal + ACP + NAD-P-OR-NOP <=> 2 H+ + Stearoyl-[acyl-carrier protein] + NADH-P-OR-NOP (rxn22065; gapfilling)
H+ + CPD0-1551 + NADH-P-OR-NOP <=> Glycerol + NAD-P-OR-NOP (rxn22067; gapfilling)
NAD + chloroethylmalonyl-CoA <=> NADH + CO2 + 4-chloro-crotonyl-CoA (rxn22077; gapfilling)
Prephenate + Donor-H2 <=> Acceptor + Prephenic acid (rxn22078; gapfilling)
NADP + (S)-2,3-dihydroxypropane-1-sulfonate <=> NADPH + H+ + 2-oxo-3-hydroxy-propane-1-sulfonate (rxn22083; gapfilling)
Aliphatic-S-hydroxynitriles <=> HCN + Aliphatic-aldehydes-or-ketones (rxn22085; gapfilling)
Aromatic-S-hydroxynitriles <=> HCN + Aryl-Aldehyde (rxn22086; gapfilling)
Acceptor + RS-3-Sulfolactate <=> 3-Sulfopyruvate + Donor-H2 (rxn22089; gapfilling)
Very-Long-Chain-3-Hydroxyacyl-CoAs <=> H2O + Very-Long-Chain-Trans-23-Dehydroacyl-CoA (rxn22097; gapfilling)
(3R)-3-hydroxy-behenoyl-CoA <=> H2O + (2E)-docosenoyl-CoA (rxn22098; gapfilling)
(3R)-3-hydroxy-cerotoyl-CoA <=> H2O + (2E)-cerotenoyl-CoA (rxn22100; gapfilling)
streptothricin D acid => H2O + streptothricin D (rxn22106; gapfilling)
S-Adenosyl-L-methionine + 2-Methoxy-6-Polyprenyl-14-Benzoquinols <=> S-Adenosyl-homocysteine + H+ + 6Methoxy5Methyl2Polyprenyl14Benzoquinol (rxn22107; gapfilling)
S-Adenosyl-L-methionine + 34-Dihydroxy-5-Polyprenylbenzoates <=> S-Adenosyl-homocysteine + H+ + 3-Methoxy-4-Hydroxy-5-Polyprenylbenzoate (rxn22113; gapfilling)
S-Adenosyl-L-methionine + Demethylated-Ubiquinols <=> S-Adenosyl-homocysteine + H+ + Ubiquinols (rxn22118; gapfilling)
H2O + 2 H+ + (13E)-8alpha-hydroxylabda-13-en-15-yl diphosphate => PPi + labd-13-en-8alpha-,15 diol (rxn22127; gapfilling)
(13E)-8alpha-hydroxylabda-13-en-15-yl diphosphate => PPi + manoyl oxide (rxn22128; gapfilling)
(13E)-8alpha-hydroxylabda-13-en-15-yl diphosphate => PPi + 13-epi manoyl oxide (rxn22129; gapfilling)
CoA + (R)-3-Hydroxydecanoyl-[acyl-carrier protein] <=> ACP + (R)-3-hydroxydecanoyl-CoA (rxn22146; gapfilling)
(nothing) <=> (nothing) (rxn22163; gapfilling)
H2O2 + Reactive Blue 5 => 4 H+ + Phthalate + 2,2'-disulfonyl azobenzene + 3-[(4-amino-6-chloro-1,3,5-triazin-2-yl)amino]benzenesulfonate (rxn22164; gapfilling)
Fusicocca-2,10(14)-diene => diterpene glucoside (rxn22170; gapfilling)
NAD + D-Gulitol <=> NADH + H+ + L-Fructose (rxn22171; gapfilling)
NAD + D-Talitol <=> NADH + H+ + D-Psicose (rxn22172; gapfilling)
16S-rRNA-uridine516 <=> 16S-rRNA-pseudouridine516 (rxn22173; gapfilling)
23S-rRNA-uridine2457 <=> 23S-rRNA-pseudouridine2457 (rxn22174; gapfilling)
23S-rRNA-uridine2604 <=> 23S-rRNA-pseudouridine2604 (rxn22175; gapfilling)
23S-rRNA-uridine2605 <=> 23S-rRNA-pseudouridine2605 (rxn22176; gapfilling)
23S-rRNA-uridine1911-1915-1917 <=> 23S-rRNA-pseudouridine1911-1915-1917 (rxn22177; gapfilling)
23S-rRNA-uridine955-2504-2580 <=> 23S-rRNA-pseudouridine955-2504-2580 (rxn22178; gapfilling)
tRNA-uridine55 <=> tRNA-pseudouridine55 (rxn22179; gapfilling)
tRNA-uridine65 <=> tRNA-pseudouridine65 (rxn22180; gapfilling)
tRNA-uridine13 <=> tRNA-pseudouridine13 (rxn22181; gapfilling)
tRNA-uridine32 <=> tRNA-pseudouridine32 (rxn22182; gapfilling)
23S-rRNA-uridine746 <=> 23S-rRNA-pseudouridine746 (rxn22183; gapfilling)
S-Adenosyl-L-methionine + 23S-rRNA-uridine-2552 <=> S-Adenosyl-homocysteine + H+ + 23S-rRNA-2-O-methyluridine2552 (rxn22185; gapfilling)
NADPH + O2 + H+ + Isoflavones <=> H2O + NADP + 2-Hydroxyisoflavones (rxn22186; gapfilling)
Malonyl-CoA + Anthranilyl-CoA => 2 CoA + CO2 + 4-Hydroxy-2-quinolone (rxn22190; gapfilling)
S-Adenosyl-L-methionine + Cytosine-34-tRNA-Precursors <=> S-Adenosyl-homocysteine + H+ + 5-METHYLCYTOSINE-34-TRNA-PRECURSORS (rxn22194; gapfilling)
S-Adenosyl-L-methionine + Cytosine-38-in-tRNAs <=> S-Adenosyl-homocysteine + H+ + 5-Methylcytosine-38-in-tRNAs (rxn22195; gapfilling)
S-Adenosyl-L-methionine + Cytosine-40-tRNA-Precursors <=> S-Adenosyl-homocysteine + H+ + 5-Methylcytosine-40-tRNA-Precursors (rxn22196; gapfilling)
S-Adenosyl-L-methionine + Cytosine-48-tRNAs <=> S-Adenosyl-homocysteine + H+ + 5-Methylcytosine-48-tRNAs (rxn22197; gapfilling)
S-Adenosyl-L-methionine + Cytosine-49-tRNAs <=> S-Adenosyl-homocysteine + H+ + 5-Methylcytosine-49-tRNAs (rxn22198; gapfilling)
S-Adenosyl-L-methionine + Cytidine-34-tRNAs <=> S-Adenosyl-homocysteine + H+ + 2-O-Methylcytidine-34-tRNAs (rxn22199; gapfilling)
S-Adenosyl-L-methionine + 5-carbo-me-ami-me-ur-34-tRNALeu <=> S-Adenosyl-homocysteine + H+ + 5-CarboxyMeAmMe-2-O-MeU34-tRNALeu (rxn22200; gapfilling)
S-Adenosyl-L-methionine + Cytidine-32-tRNAs <=> S-Adenosyl-homocysteine + H+ + 2-O-Methylcytidine-32-tRNAs (rxn22201; gapfilling)
S-Adenosyl-L-methionine + Uridine32-in-tRNA <=> S-Adenosyl-homocysteine + H+ + 2-O-Methyluridine32-tRNA (rxn22202; gapfilling)
S-Adenosyl-L-methionine + cytidine-32-or-guanosine-34-tRNAs <=> S-Adenosyl-homocysteine + 2-O-MeCyt32-or-2-O-MeGuan-34-tRNAs (rxn22203; gapfilling)
S-Adenosyl-L-methionine + Cytidine-56-tRNAs <=> S-Adenosyl-homocysteine + H+ + 2-O-methylcytidine-56-tRNAs (rxn22204; gapfilling)
H2O + Bis(1L-myo-inositol)-3,1'-phosphate 1-phosphate <=> Phosphate + DIP (rxn22209; gapfilling)
3 NADPH + 3 O2 + 2 H+ + 29-norlanosterol => 4 H2O + 3 NADP + Formate + 4alpha-methyl-5alpha-cholesta-8,14,24-trien-3beta-ol (rxn22210; gapfilling)
ATP + CoA + Citronellates => PPi + AMP + Citronellyl-CoA (rxn22228; gapfilling)
5-Methylhex-4-enoyl-CoA + Acceptor <=> (2E)-5-Methylhexa-2,4-dienoyl-CoA + Donor-H2 (rxn22231; gapfilling)
3-Hydroxy-5-methylhex-4-enoyl-CoA + Acceptor <=> 5-Methyl-3-oxo-4-hexenoyl-CoA + Donor-H2 (rxn22232; gapfilling)
O2 + 4-Nitrocatechol + NADH-P-OR-NOP <=> H2O + Nitrite + Hydroxybenzoquinone + NAD-P-OR-NOP (rxn22276; gapfilling)
O2 + 2,3-Dehydro-UWM6 + NADH-P-OR-NOP <=> 2 H2O + 8-methyltetraphene-1,5,6,11,12-pentol + NAD-P-OR-NOP (rxn22288; gapfilling)
NADP + NDP-26-dideoxy-D-threo-4-hexulose <=> NADPH + H+ + NDP-4-dehydro-26-dideoxy-D-glucose (rxn22297; gapfilling)
NDP-26-dideoxy-D-threo-4-hexulose <=> NDP-26-dideoxy-L-erythro-4-hexulose (rxn22298; gapfilling)
NADP + NDP-L-digitoxose <=> NADPH + H+ + NDP-26-dideoxy-L-erythro-4-hexulose (rxn22299; gapfilling)
ATP + Protein-ribulosamines <=> ADP + H+ + Protein-phospho-ribulosamines (rxn22305; gapfilling)
ATP + Protein-psicosamines <=> ADP + H+ + Protein-phospho-psicosamines (rxn22306; gapfilling)
ATP + Protein-fructosamines <=> ADP + H+ + Protein-phospho-fructosamines (rxn22307; gapfilling)
ATP + Protein-erythrulosamines <=> ADP + H+ + Protein-phospho-erythrulosamines (rxn22308; gapfilling)
NAD + 1-hydroxy-2-phosphorylethylphosphonate <=> NADH + 2 H+ + 1-keto-2-phosphorylethylphosphonate (rxn22311; gapfilling)
H2O + Glucotropeolin <=> H+ + beta-D-Glucose + benzylglucosinolate aglycone (rxn22320; gapfilling)
3,3',5'-Triiodo-L-thyronine + Donor-H2 <=> H+ + I- + Acceptor + 3',5'-diiodo-L-thyronine (rxn22334; gapfilling)
3,3',5,5'-tetraiodothyronamine + Donor-H2 <=> H+ + I- + Acceptor + 3,3',5-triiodothyronamine (rxn22344; gapfilling)
3,3',5'-triiodothyronamine + Donor-H2 <=> H+ + I- + Acceptor + 3,3'-T2AM (rxn22349; gapfilling)
3,3',5'-triiodothyronamine + Donor-H2 <=> H+ + I- + Acceptor + 3',5'-T2AM (rxn22360; gapfilling)
H+ + N,N-Dihydroxy-L-phenylalanine => H2O + CO2 + N-Benzylformamide (rxn22372; gapfilling)
NAD + Dulcose <=> NADH + H+ + L-xylo-3-hexulose (rxn22377; gapfilling)
Dulcose + Acceptor <=> L-Sorbose + Donor-H2 (rxn22379; gapfilling)
H2O + Vinyl acetate <=> Formate + H+ + 2-Propen-1-ol (rxn22381; gapfilling)
H2O + Alpha-D-Galactosides <=> alpha-D-Galactose + RH (rxn22382; gapfilling)
H2O + 2-O-acetyl-Rhamnogalacturns <=> Acetate + Rhamnogalacturonans-I (rxn22387; gapfilling)
H2O + 3-O-acetyl-Rhamnogalacturns <=> Acetate + Rhamnogalacturonans-I (rxn22388; gapfilling)
H2O + N-Acylphosphatidylethanolamines <=> DIACYLGLYCEROL-PYROPHOSPHATE + N-Acylethanolamines (rxn22399; gapfilling)
H2O2 + Donor-H2 <=> 2 H2O + Acceptor (rxn22402; gapfilling)
2 NADPH + O2 + 12,13-DHOA => H2O + 2 NADP + 12,13,17-trihydroxyoctadeca-9-enoate (rxn22451; gapfilling)
NADPH + H+ + 5-phospho-alpha-D-ribose-1-preQ0 => NADP + NH3 + [(1R,2R,3S,4S)-4-{5-cyano-4-oxo-3H-pyrrolo[2,3-d]pyrimidin-7-yl}-2,3-dihydroxycyclopentyl]methyl phosphate (rxn22469; gapfilling)
S-Adenosyl-L-methionine + 3-Polyrenyl-benzene-1-2-diols <=> S-Adenosyl-homocysteine + H+ + 2-Methoxy-6-polyprenyl-phenols (rxn22480; gapfilling)
FR-008-III => PABA -CoA (rxn22485; gapfilling)
Indole-3-carbaldehyde => Indole-3-carboxylate (rxn22528; gapfilling)
2 H2O => 2 Phosphate (rxn22536; gapfilling)
H2O + Levan <=> Sucrose + D-Fructose (rxn22629; gapfilling)
4 O2 + 4,4'-Diapolycopene + 4 Donor-H2 <=> 6 H2O + 4,4'-Diapolycopenedial + 4 Acceptor (rxn22631; gapfilling)
S-Adenosyl-L-methionine + Uridine2479-in-23S-rRNA <=> S-Adenosyl-homocysteine + H+ + 2-O-methyluridine2479-in-23S-rRNA (rxn22634; gapfilling)
S-Adenosyl-L-methionine + Guanine2535-in-23S-rRNA <=> S-Adenosyl-homocysteine + H+ + N1-methylguanine2535-in-23S-rRNA (rxn22635; gapfilling)
H2O + D-Xylonolactone => H+ + D-xylonate (rxn22685; gapfilling)
3alpha-androstanediol + NAD-P-OR-NOP <=> H+ + Androstanolone + NADH-P-OR-NOP (rxn22725; gapfilling)
NADPH + H+ + Enones <=> NADP + LONG-CHAIN-KETONE (rxn22729; gapfilling)
Gellan <=> beta-D-4-Deoxy-delta4-GlcA-(1->4)-beta-D-Glc-(1->4)-alpha-L-Rha-(1->3)-beta-D-Glc (rxn22731; gapfilling)
Ni2+ + CARBON-MONOXIDE-DEHYDROGENASE-APO-FORM <=> Holo-CO-dehydrogenases (rxn22749; gapfilling)
NADPH + H+ + 1-buten-3-one => NADP + MEK (rxn22752; gapfilling)
NADPH + H+ + 1-penten-3-one => NADP + 1-pentan-3-one (rxn22755; gapfilling)
NADPH + H+ + (E)-2-hexen-4-one => NADP + 3-hexanone (rxn22757; gapfilling)
H2O + Pullulans <=> Amylotriose (rxn22763; gapfilling)
H2O => Chitobiose (rxn22768; gapfilling)
H2O + beta-homovaline-beta-homoalanine-beta-homoleucine <=> L-beta-Leucine + beta-homoalanine-beta-homoleucine (rxn22777; gapfilling)
H2O + Pyrrole-2-carboxylate => H2CO3 + Pyrroles (rxn22787; gapfilling)
NAD + H+ + Reduced-2-4Fe-4S-Ferredoxins <=> NADH + Oxidized-2-4Fe-4S-Ferredoxins (rxn22825; gapfilling)
S-Adenosyl-L-methionine + Uridine44-in-tRNA-Ser <=> S-Adenosyl-homocysteine + H+ + 2-O-Methyluridine44-tRNASer (rxn22828; gapfilling)
S-Adenosyl-L-methionine + Guanine10-in-tRNA <=> S-Adenosyl-homocysteine + H+ + tRNA-Containing-N2-Methylguanine-10 (rxn22829; gapfilling)
2 S-Adenosyl-L-methionine + Guanine10-in-tRNA <=> 2 S-Adenosyl-homocysteine + 2 H+ + tRNA-Containing-N2-dimethylguanine-10 (rxn22832; gapfilling)
S-Adenosyl-L-methionine + Guanine26-in-tRNA <=> S-Adenosyl-homocysteine + H+ + tRNA-Containing-N2-Methylguanine-26 (rxn22833; gapfilling)
2 S-Adenosyl-L-methionine + Guanine26-in-tRNA <=> 2 S-Adenosyl-homocysteine + 2 H+ + tRNA-Containing-N2-dimethylguanine-26 (rxn22835; gapfilling)
S-Adenosyl-L-methionine + Guanine26-Guanine27-in-tRNAs <=> S-Adenosyl-homocysteine + H+ + tRNA-Containing-N2-Methylgua-26-Gua27 (rxn22836; gapfilling)
4 S-Adenosyl-L-methionine + Guanine26-Guanine27-in-tRNAs <=> 4 S-Adenosyl-homocysteine + 4 H+ + tRNA-Containing-N2-DiMeGua-26-DiMeGua27 (rxn22840; gapfilling)
1,2-(9Z-octadecenoyl)-sn-glycero-3-phosphocholine <=> 2 H+ + 1-18:2-2-18:1-phosphatidylcholine (rxn22846; gapfilling)
1,2-(9Z-octadecenoyl)-sn-glycero-3-phosphocholine <=> 2 H+ + 1-(9Z-octadecenoyl)-2-(9Z,12Z-octadecadienoyl)-sn-glycero-3-phosphocholine (rxn22847; gapfilling)
1-Hexadecanoyl-2-(9Z-octadecenoyl)-sn-glycero-3-phosphocholine <=> 2 H+ + 1-16:0-2-18:2-phosphatidylcholine (rxn22856; gapfilling)
H+ + Pyrrole-2-carboxylate => CO2 + Pyrroles (rxn22858; gapfilling)
H2O + Xyl-alpha(1,6)-Glc => beta-D-Glucose + alpha-D-Xylose (rxn22870; gapfilling)
S-Adenosyl-L-methionine + dTDP-4-amino-2,3,4,6-tetradeoxy-D-glucose <=> S-Adenosyl-homocysteine + H+ + TDP-N-monodesmethyl-D-forosamine (rxn22874; gapfilling)
H2O + Ferulaldehyde + NAD-P-OR-NOP <=> 2 H+ + Ferulate + NADH-P-OR-NOP (rxn22875; gapfilling)
NADPH + O2 + H+ + (+)-7-iso-JA-L-Ile => H2O + NADP + (3R, 7S)-12-OH-JA-Ile (rxn22887; gapfilling)
H2O + Porphyrans <=> LS6-G + Neoagaro-oligosaccharides (rxn22888; gapfilling)
H2O + agarohexaose => agarotriose + neoagarotriose (rxn22892; gapfilling)
H2O + 3,6-anhydro-alpha-L-galactopyranosyl-(1->3)-D-galactose => beta D-Galactose + 3,6-anhydro-alpha-L-galactopyranose (rxn22894; gapfilling)
H2O + neoagarotetraose => 3,6-anhydro-alpha-L-galactopyranose + agarotriose (rxn22895; gapfilling)
H2O + neoagarohexaose => 3,6-anhydro-alpha-L-galactopyranose + agaropentaose (rxn22898; gapfilling)
H2O + 1-3-Diacylglycerols <=> Fatty-Acids + Monoacylglycerols (rxn22901; gapfilling)
NAD + Reduced-Flavins <=> NADH + 2 H+ + Oxidized- (rxn22911; gapfilling)
NAD + 7(8) 7'(8')-tetrahydrojusticidin B <=> NADH + H+ + 7(8)-dihydrojusticidin B (rxn22915; gapfilling)
56-Dihydrouracil16-in-tRNAs + NAD-P-OR-NOP <=> H+ + NADH-P-OR-NOP + Uracil16-in-tRNAs (rxn22917; gapfilling)
56-Dihydrouracil17-in-tRNAs + NAD-P-OR-NOP <=> H+ + NADH-P-OR-NOP + Uracil17-in-tRNAs (rxn22918; gapfilling)
56-Dihydrouracil20-in-tRNAs + NAD-P-OR-NOP <=> H+ + NADH-P-OR-NOP + Uracil20-in-tRNAs (rxn22919; gapfilling)
56-Dihydrouracil47-in-tRNAs + NAD-P-OR-NOP <=> H+ + NADH-P-OR-NOP + Uracil47-in-tRNAs (rxn22920; gapfilling)
S-Adenosyl-L-methionine + Guanine37-in-tRNA <=> S-Adenosyl-homocysteine + H+ + tRNA-Containing-N1-Methylguanine-37 (rxn22921; gapfilling)
S-Adenosyl-L-methionine + Guanine9-in-tRNA <=> S-Adenosyl-homocysteine + H+ + tRNA-Containing-N1-Methylguanine-9 (rxn22922; gapfilling)
S-Adenosyl-L-methionine + carbo-me-ur-34-tRNA <=> S-Adenosyl-homocysteine + 5-2-me-oxy-2-oxo-et-ur-34-tRNA (rxn22924; gapfilling)
S-Adenosyl-L-methionine + 16S-rRNA-cytidine1409 <=> S-Adenosyl-homocysteine + H+ + 16S-rRNA-2-O-methylcytidine1409 (rxn22925; gapfilling)
S-Adenosyl-L-methionine + 23S-rRNA-cytidine-1920 <=> S-Adenosyl-homocysteine + H+ + 23S-rRNA-2-O-methylcytidine1920 (rxn22926; gapfilling)
S-Adenosyl-L-methionine + 23S-rRNA-adenosine-1067 <=> S-Adenosyl-homocysteine + H+ + 23S-rRNA-2-O-methyladenosine1067 (rxn22927; gapfilling)
2 S-Adenosyl-L-methionine + 23S-rRNA-adenine-2503 <=> S-Adenosyl-homocysteine + L-Methionine + 5'-Deoxyadenosine + 23S-rRNA-8-methyladenine2503 (rxn22928; gapfilling)
S-Adenosyl-L-methionine + tRNA-Adenine-58 <=> S-Adenosyl-homocysteine + tRNA-Containing-N1-MethylAdenine-58 (rxn22929; gapfilling)
2 S-Adenosyl-L-methionine + Adenine57-Adenine58-tRNAs <=> 2 S-Adenosyl-homocysteine + N1-MeAdenine57-MeAdenine58-tRNAs (rxn22931; gapfilling)
S-Adenosyl-L-methionine + tRNA-Adenine-9 <=> S-Adenosyl-homocysteine + tRNA-Containing-N1-MethylAdenine-9 (rxn22932; gapfilling)
S-Adenosyl-L-methionine + tRNA-Adenine-22 <=> S-Adenosyl-homocysteine + tRNA-Containing-N1-MethylAdenine-22 (rxn22933; gapfilling)
56-Dihydrouracil20a-in-tRNAs + NAD-P-OR-NOP <=> H+ + NADH-P-OR-NOP + Uracil20a-in-tRNAs (rxn22935; gapfilling)
56-Dihydrouracil20b-in-tRNAs + NAD-P-OR-NOP <=> H+ + NADH-P-OR-NOP + Uracil20b-in-tRNAs (rxn22936; gapfilling)
S-Adenosyl-L-methionine + Pro-tRNA-Cytidine4 <=> S-Adenosyl-homocysteine + H+ + Pro-tRNA-2-O-MeCytidine4 (rxn22937; gapfilling)
S-Adenosyl-L-methionine + Cytidine4-tRNAGly-GCC <=> S-Adenosyl-homocysteine + H+ + 2-O-MeCytidine4-tRNAGLY-GCC (rxn22938; gapfilling)
S-Adenosyl-L-methionine + His-tRNA-Adenosine4 <=> S-Adenosyl-homocysteine + H+ + His-tRNA-2-O-MeAdenosine4 (rxn22939; gapfilling)
S-Adenosyl-L-methionine + Val-tRNA1-Adenine37 <=> S-Adenosyl-homocysteine + H+ + Val-tRNA1-N6-MeAdenine37 (rxn22940; gapfilling)
L-Cysteine-Desulfurases-with-Prosequence <=> L-Cysteine-Desulfurases + Peptides (rxn22942; gapfilling)
Carotenoid-psi-end-group <=> Carotenoid-epsilon-end-group (rxn22948; gapfilling)
Carotenoid-psi-end-group <=> Carotenoid-beta-end-group (rxn22949; gapfilling)
Mitochondrial-tRNA-Uridines-27-28 <=> Mitochondrial-tRNA-Pseudouridines-27-28 (rxn22950; gapfilling)
21S-rRNA-uridine-2819 <=> 21S-rRNA-Pseudouridine-2819 (rxn22951; gapfilling)
Uridine31-in-tRNA <=> tRNA-pseudouridine-31 (rxn22952; gapfilling)
tRNA-with-uridine-54 <=> tRNA-pseudouridine-54 (rxn22953; gapfilling)
ATP + 2 H+ + p-his-tRNAS <=> PPi + App-his-tRNAs (rxn22955; gapfilling)
O2 + cis-5-enoyl-CoA <=> H2O2 + trans-2-cis-5-dienoyl-CoA (rxn22963; gapfilling)
NADPH + (R)-3-hydroxyvaleryl-CoA => NADP + 3 H+ + beta-ketovaleryl-CoA (rxn23002; gapfilling)
2 H2O + methylthioacryloyl-CoA => CoA + CO2 + Acetaldehyde + MTTL (rxn23011; gapfilling)
H2O + Dietary-retinyl-esters <=> H+ + Retinol + Long-Chain-Fatty-Acids (rxn23016; gapfilling)
NADPH + O2 + H+ + ent-Isokaurene => H2O + NADP + ent-kaur-15-en-17-oate (rxn23037; gapfilling)
H2O + N-Formyl-4-amino-5-aminomethyl-2-methylpyrimidine <=> Formate + 4-Amino-5-aminomethyl-2-methylpyrimidine (rxn23044; gapfilling)
S-Adenosyl-L-methionine + 3prime-Hydroxy-Flavones <=> S-Adenosyl-homocysteine + 3prime-Methoxy-Flavones (rxn23047; gapfilling)
H2O + Archaeal-Preflagellins <=> Archaeal-Flagellins + Leader-Sequences (rxn23049; gapfilling)
H2O + Chitodextrins <=> Chitobiose (rxn23051; gapfilling)
H2O + Chitodextrins <=> chitotriose (rxn23053; gapfilling)
H2O + beta-D-glucosaminyl-(1->4)-beta-D-glucosamine-6-phosphate => GLUM + D-Glucosamine phosphate (rxn23060; gapfilling)
H2O + (E)-S-(1-butenyl) cysteine S-oxide <=> NH3 + Pyruvate + 1-butenesulfenate (rxn23062; gapfilling)
NADP + 1,3-eicosanediol, 2-amino- <=> NADPH + H+ + 2-amino-1-hydroxyicosan-3-one (rxn23070; gapfilling)
NADP + L-threo-DHS <=> NADPH + H+ + 3-Dehydrosphinganine (rxn23074; gapfilling)
NADPH + O2 + H+ + (S)-beta-Macrocarpene => H2O + NADP + [4-(5,5-dimethylcyclohex-1-en-1-yl)-cyclohex-1-en-1-yl] methanol (rxn23084; gapfilling)
NADP + 3 beta-hydroxy-7,12-diketocholanate <=> NADPH + H+ + Dehydrocholic acid (rxn23105; gapfilling)
24-hydroxy-3-oxocholest-4-en-26-oyl-CoA <=> H2O + 3-oxocholest-4,24-dien-26-oyl-CoA (rxn23120; gapfilling)
NAD + 24-hydroxy-3-oxocholest-4-en-26-oyl-CoA <=> NADH + H+ + 3,24-dioxocholest-4-en-26-oyl-CoA (rxn23121; gapfilling)
22-hydroxy-3-oxochol-4-en-24-oyl-CoA <=> H2O + 3-oxochol-4,22-dien-24-oyl-CoA (rxn23124; gapfilling)
NAD + 22-hydroxy-3-oxochol-4-en-24-oyl-CoA <=> NADH + H+ + 3,22-dioxochol-4-en-24-oyl-CoA (rxn23125; gapfilling)
AMP + 2 H+ + Oxidized glutathione + Selenite <=> 2 GSH + Adenylylselenate (rxn23130; gapfilling)
tRNA-uridine-38-39 <=> tRNA-pseudouridine-38-39 (rxn23133; gapfilling)
NADH + O2 + H+ + 3-one-23,24-bisnorchol-4-en-22-oate => H2O + NAD + 3-one-9-hydroxy-23,24-bisnorchol-4-en-22-oate (rxn23143; gapfilling)
Androsterone + Acceptor <=> DHA + Donor-H2 (rxn23145; gapfilling)
H2O + 3-oxo-23,24-bisnorchol-4,17(20)-dien-22-oyl-CoA => 3-oxo-23,24-bisnorchol-4-en-17-ol-22-oyl-CoA (rxn23147; gapfilling)
3-oxo-23,24-bisnorchol-4-en-17-ol-22-oyl-CoA <=> Propionyl-CoA + Androstenedione (rxn23148; gapfilling)
ATP + CoA + 3-[(3aS,4S,7aS)-7a-Methyl-1,5-dioxo-octahydro-1H-inden-4-yl]propanoate => PPi + AMP + 3-[(3aS,4S,7aS)-7a-methyl-1,5-dioxo-octahydro-1H-inden-4-yl]propanoyl-CoA (rxn23149; gapfilling)
NADP + 5-hydroxy-3-[(3aS,4S,5R,7aS)-7a-methyl-1,5-dioxo-octahydro-1H-inden-4-yl]propanoyl-CoA <=> NADPH + H+ + 3-[(3aS,4S,7aS)-7a-methyl-1,5-dioxo-octahydro-1H-inden-4-yl]propanoyl-CoA (rxn23150; gapfilling)
Acceptor + 5-hydroxy-3-[(3aS,4S,5R,7aS)-7a-methyl-1,5-dioxo-octahydro-1H-inden-4-yl]propanoyl-CoA <=> (2E)-3-[(3aS,4S,5R,7aS)-5-hydroxy-7a-methyl-1-oxo-octahydro-1H-inden-4-yl]prop-2-enoyl-CoA + Donor-H2 (rxn23151; gapfilling)
3-[(3aS,4S,5R,7aS)-5-hydroxy-7a-methyl-1-oxo-octahydro-1H-inden-4-yl]-3-hydroxypropanoyl-CoA <=> H2O + (2E)-3-[(3aS,4S,5R,7aS)-5-hydroxy-7a-methyl-1-oxo-octahydro-1H-inden-4-yl]prop-2-enoyl-CoA (rxn23152; gapfilling)
NAD + 3-[(3aS,4S,5R,7aS)-5-hydroxy-7a-methyl-1-oxo-octahydro-1H-inden-4-yl]-3-hydroxypropanoyl-CoA <=> NADH + H+ + 3-[(3aS,4S,5R,7aS)-5-hydroxy-7a-methyl-1-oxo-octahydro-1H-inden-4-yl]-3-oxopropanoyl-CoA (rxn23153; gapfilling)
(6R)-6-beta-hydroxy-1,4,5,6-tetrahydronicotinamide-adenine dinucleotide <=> (6S)-6-beta-Hydroxy-1,4,5,6-tetrahydronicotinamide-adenine dinucleotide (rxn23155; gapfilling)
(6R)-6-beta-hydroxy-1,4,5,6-tetrahydronicotinamide-adenine dinucleotide => H2O + NADH (rxn23157; gapfilling)
8(R)-HPODE => (7S,8S,9Z,12Z)-7,8-dihydroxy-9,12-octadecadienoate (rxn23159; gapfilling)
O2 + 2 H+ + 1-Hydroxy-2-naphthoate + NADH-P-OR-NOP <=> H2O + CO2 + 1,2-Naphthalenediol + NAD-P-OR-NOP (rxn23162; gapfilling)
2 S-Adenosyl-L-methionine + dTDP-3-amino-3,4,6-trideoxy-alpha-D-glucopyranose => 2 S-Adenosyl-homocysteine + 2 H+ + dTDP-alpha-D-desosamine (rxn23167; gapfilling)
S-Adenosyl-L-methionine + dTDP-4-amino-4,6-dideoxy-D-glucose + Donor-H2 <=> NH3 + L-Methionine + H+ + 5'-Deoxyadenosine + Acceptor + dTDP-3-oxo-3,4,6-trideoxy-alpha-D-glucopyranose (rxn23169; gapfilling)
2 S-Adenosyl-L-methionine + dTDP-3-amino-3,6-dideoxy-alpha-D-glucopyranose => 2 S-Adenosyl-homocysteine + 2 H+ + dTDP-D-mycaminose (rxn23170; gapfilling)
3-oxo-24-ethyl-cholest-5-ene <=> 3-oxo-24-ethyl-cholest-4-ene (rxn23185; gapfilling)
O2 + Solavetivone + Donor-H2 <=> H2O + Acceptor + 15-hydroxysolavetivone (rxn23195; gapfilling)
4-propyl-L-proline + methylthiolincosamide <=> H2O + N-demethyllincomycin (rxn23200; gapfilling)
5-(L-Alanin-3-yl)-2-hydroxy-cis,cis-muconate 6-semialdehyde => 2 H+ + Stizolobinate (rxn23206; gapfilling)
4-(L-Alanin-3-yl)-2-hydroxy-cis,cis-muconate 6-semialdehyde => 2 H+ + Stizolobate (rxn23207; gapfilling)
1,2,3,6-tetradehydro-propylproline => 4-propyl-L-proline (rxn23209; gapfilling)
dehydroascorbate (bicyclic form) <=> H+ + 2,3-Dioxo-L-gulonate (rxn23210; gapfilling)
H2O + Dehydroascorbate <=> dehydroascorbate (bicyclic form) (rxn23211; gapfilling)
H2O2 + dehydroascorbate (bicyclic form) => 3 H+ + Oxalate + Threonate (rxn23212; gapfilling)
NADPH + H+ + Selenodiglutathione <=> NADP + GSH + Glutathioselenol (rxn23213; gapfilling)
H2O + Insulin-B-chains <=> Peptides (rxn23214; gapfilling)
dehydroascorbate (bicyclic form) => 3 H+ + 2,3-cyclic oxalyl theronolactone (rxn23217; gapfilling)
S-Adenosyl-L-methionine + N-terminal-XPK <=> S-Adenosyl-homocysteine + H+ + N-methyl-terminal-XPK (rxn23229; gapfilling)
S-Adenosyl-L-methionine + NN-dimethyl-terminal-YPK <=> S-Adenosyl-homocysteine + NNN-trimethyl-terminal-YPK (rxn23231; gapfilling)
H2O + Blood-Group-Substance-B <=> Oligosaccharides (rxn23234; gapfilling)
N-Methyl-2-oxoglutaramate <=> 2-hydroxy-N-methyl-5-oxoproline (rxn23237; gapfilling)
H2O + C3b-Proteins <=> C3c-Proteins + C3d-Proteins (rxn23240; gapfilling)
H+ + 2-Hydroxy-3-oxoadipate => CO2 + 5-hydroxy-4-oxopentanoate (rxn23241; gapfilling)
ATP + Co2-MtmC-Proteins + Donor-H2 <=> ADP + Phosphate + Acceptor + MtmC-Proteins (rxn23245; gapfilling)
ATP + Co2-MttC-Proteins + Donor-H2 <=> ADP + Phosphate + Acceptor + MttC-Proteins (rxn23247; gapfilling)
NADP + dTDP-D-olivose <=> NADPH + H+ + dTDP-4-oxo-2,6-dideoxy-alpha-D-glucose (rxn23252; gapfilling)
NADP + dTDP-beta-D-oliose <=> NADPH + H+ + dTDP-4-oxo-2,6-dideoxy-alpha-D-glucose (rxn23255; gapfilling)
NADP + dTDP-beta-D-mycarose <=> NADPH + H+ + dTDP-(2R,4S,6S)-4,6-dihydroxy-2,4-dimethyloxan-3-one (rxn23257; gapfilling)
NADP + dTDP-beta-L-mycarose <=> NADPH + H+ + dTDP-(2S,4R,6S)-4,6-dihydroxy-2,4-dimethyloxan-3-one (rxn23258; gapfilling)
dTDP-4-dehydro-2,6-dideoxy-alpha-D-allose + NAD-P-OR-NOP <=> H+ + dTDP 1-ester with (6R)-5,6-dihydro-4-hydroxy-6-methyl-5-oxo-2H-pyran + NADH-P-OR-NOP (rxn23261; gapfilling)
S-Adenosyl-L-methionine + dTDP-4-dehydro-2,6-dideoxy-alpha-D-allose => S-Adenosyl-homocysteine + H+ + dTDP-(2R,4R,6S)-4,6-dihydroxy-2,4-dimethyloxan-3-one (rxn23264; gapfilling)
H2O + 2-Methyl-6-solanyl-1,4-benzoquinol => 5 H+ + Nonaprenyl-4-hydroxybenzoate (rxn23267; gapfilling)
2,4-dihydroxyquinoline => 3 H+ + 4-Hydroxy-2-quinolone (rxn23268; gapfilling)
Phosphate + 4-O-beta-D-Mannopyranosyl-D-glucopyranose => D-Mannose1-phosphate + D-Glucose (rxn23285; gapfilling)
NADPH + O2 + H+ + N-hydroxyhexahomomethioniate => H2O + NADP + N,N-dihydroxyhexahomomethioniate (rxn23293; gapfilling)
H2O + Ethylenzene + Acceptor <=> (S)-1-Phenylethanol + Donor-H2 (rxn23312; gapfilling)
Phosphate => alpha-Maltose 1-phosphate (rxn23328; gapfilling)
2 NADP + (6S)-5,6,7,8-tetrahydrobiopterin <=> 2 NADPH + 2 H+ + 6-Pyruvoyltetrahydropterin (rxn23329; gapfilling)
Lipoyl-AMP + Apo-GcvH <=> AMP + PROTEIN-LIPOYLLYSINE (rxn23337; gapfilling)
H2O + 3 CoA + delta2,5-3,4,4-trimethylpimelyl-CoA <=> 3 Acetyl-CoA + H+ + Isobutyryl-CoA (rxn23344; gapfilling)
O2 + 1,5-Anhydro-D-mannitol + Reduced-Flavoproteins <=> H2O + H+ + MANNOSE + Oxidized-Flavoproteins (rxn23353; gapfilling)
H2O + 4-Methylaminobutyrate => 2 H+ + Methanamine + 4-Oxobutanoate (rxn23354; gapfilling)
H+ + 3,3'-bipyridine-2,2',5,5',6,6'-hexol + 2 NAD-P-OR-NOP <=> Blue pigment + 2 NADH-P-OR-NOP (rxn23357; gapfilling)
Phosphate + 3-O-alpha-D-glucopyranosyl-L-rhamnopyranose => L-Rhamnose + beta-D-Glucose 1-phosphate (rxn23363; gapfilling)
H2O + N-methylmyosmine => 1-butanone, 4-(methylamino)-1-(3-pyridinyl)- (rxn23365; gapfilling)
2 H2O + O2 + 1-butanone, 4-(methylamino)-1-(3-pyridinyl)- => H2O2 + 3 H+ + Methanamine + 3-Succinoylpyridine (rxn23372; gapfilling)
H2O + O2 + 1-butanone, 4-(methylamino)-1-(3-pyridinyl)- => H2O2 + Methanamine + 4-Oxo-1-(3-pyridyl)-1-butanone (rxn23373; gapfilling)
ADP + 2-Furoyl-CoA + phosphate-group => ATP + CoA + 2-Furoate (rxn23379; gapfilling)
furfuryl alcohol + NAD-P-OR-NOP <=> H+ + Furfural + NADH-P-OR-NOP (rxn23388; gapfilling)
(2Z,4E)-2-hydroxyhexa-2,4-dienedioate <=> (3E)-2-oxohex-3-enedioate (rxn23401; gapfilling)
O2 + 4-amino-3-hydroxybenzoate => 2-amino-5-carboxymuconate-6-semialdehyde (rxn23408; gapfilling)
NAD + H+ + Reduced-Putidaredoxins <=> NADH + Oxidized-Putidaredoxins (rxn23412; gapfilling)
(R)-NADPHX <=> (6S)-6-beta-Hydroxy-1,4,5,6-tetrahydronicotinamide-adenine dinucleotide 2'-phosphate (rxn23415; gapfilling)
NADH + O2 + H+ + 2,2'-Dihydroxybiphenyl => H2O + NAD + 2,2',3-Trihydroxybiphenyl (rxn23423; gapfilling)
NADH + O2 + H+ + 1-(2-hydroxyphenyl)propane => H2O + NAD + 1,2-benzenediol, 3-propyl- (rxn23424; gapfilling)
NADH + O2 + H+ + 1-hydroxy-2-isopropylbenzene => H2O + NAD + 3-Isopropylcatechol (rxn23425; gapfilling)
3 O2 + 2 H+ + 4,4-Dimethyl-5alpha-cholest-7-en-3beta-ol + 3 NADH-P-OR-NOP <=> 4 H2O + 3beta-Hydroxy-4beta-methyl-5alpha-cholest-7-ene-4alpha-carboxylate + 3 NAD-P-OR-NOP (rxn23451; gapfilling)
S-Adenosyl-L-methionine + Guanine6-in-tRNA <=> S-Adenosyl-homocysteine + H+ + tRNA-Containing-N2-Methylguanine-6 (rxn23462; gapfilling)
H2O + Methylenediurea => NH3 + N-(Carboxyaminomethyl)urea (rxn23464; gapfilling)
NADP + (6S)-5,6,7,8-tetrahydrobiopterin <=> NADPH + H+ + 6-Lactoyl-5,6,7,8-tetrahydropterin (rxn23479; gapfilling)
3 S-Adenosyl-L-methionine + N-terminal-XPK <=> 3 S-Adenosyl-homocysteine + 3 H+ + NNN-trimethyl-terminal-XPK (rxn23481; gapfilling)
2 S-Adenosyl-L-methionine + N-terminal-PPK <=> 2 S-Adenosyl-homocysteine + 2 H+ + NN-dimethyl-terminal-PPK (rxn23482; gapfilling)
S-Adenosyl-L-methionine + N-terminal-PPK <=> S-Adenosyl-homocysteine + H+ + N-methyl-terminal-PPK (rxn23483; gapfilling)
2 hexadeca-4,7,10,13-tetraene-1-oyl-CoA <=> CoA + hentriaconta-3,6,9,12,19,22,25,28-octaene-16-one-15-oyl-CoA (rxn23503; gapfilling)
16-hydroxy-hentriaconta-3,6,9,12,19,22,25,28-octaene-15-oyl-CoA => CoA + CO2 + 3,6,9,12,15,19,22,25,28-hentriacontanonaene (rxn23504; gapfilling)
NADP + 16-hydroxy-hentriaconta-3,6,9,12,19,22,25,28-octaene-15-oyl-CoA <=> NADPH + H+ + hentriaconta-3,6,9,12,19,22,25,28-octaene-16-one-15-oyl-CoA (rxn23509; gapfilling)
3 H+ + Malonyl-CoA + Heptadecanoyl-ACPs <=> CoA + 2 CO2 + ACP + 1-octadecene (rxn23513; gapfilling)